Acvr2b (MGI:MGI:87912)
GO-CAM causal activity model. Organism: Mus musculus.

Annotated activities:
- Acvr2b has activin binding [direct assay: PMID 15304227]
- Acvr2b has growth factor binding; input Mstn [physical interaction: PMID 11459935]
- Acvr2b has growth factor binding [mutant phenotype: PMID 12414726]
- Acvr2b has kinase activator activity [direct assay: PMID 16806156]
- Acvr2b acts causally upstream of or within roof of mouth development [mutant phenotype: PMID 16845371]
- Acvr2b acts causally upstream of or within anterior/posterior pattern specification (occurs in trunk paraxial mesenchyme) [genetic interaction: PMID 16991118]
- Acvr2b acts causally upstream of or within determination of left/right symmetry [mutant phenotype: PMID 9242489]
- Acvr2b acts causally upstream of or within anterior/posterior pattern specification (occurs in vertebral column) [genetic interaction, mutant phenotype: PMID 15542835, PMID 16845371]
- Acvr2b acts causally upstream of or within anterior/posterior pattern specification (occurs in rib cage) [genetic interaction, mutant phenotype: PMID 16845371, PMID 16991118]
- Acvr2b acts causally upstream of or within organ growth (occurs in embryo) [genetic interaction: PMID 17849440]
- Acvr2b acts causally upstream of or within insulin secretion (occurs in pancreas) [genetic interaction: PMID 17849440]
- Acvr2b acts causally upstream of or within pattern specification process [genetic interaction: PMID 17849440]
- Acvr2b acts causally upstream of or within skeletal system morphogenesis [genetic interaction: PMID 16845371]
- Acvr2b acts causally upstream of or within skeletal system development (results in development of vertebra) [genetic interaction: PMID 16845371]
- Acvr2b acts causally upstream of or within post-embryonic development [mutant phenotype: PMID 17849440]
- Acvr2b acts causally upstream of or within kidney development [mutant phenotype: PMID 16845371]
- Acvr2b acts causally upstream of or within odontogenesis of dentin-containing tooth [genetic interaction: PMID 16330774]
- Acvr2b acts causally upstream of or within lung development [genetic interaction: PMID 17849440]
- Acvr2b acts causally upstream of or within mesoderm development [genetic interaction: PMID 10452853]
- Acvr2b acts causally upstream of or within gastrulation with mouth forming second [genetic interaction: PMID 10452853]
- Acvr2b acts causally upstream of or within anterior/posterior pattern specification (occurs in head paraxial mesenchyme) [genetic interaction: PMID 16991118]
- Acvr2b acts causally upstream of or within embryonic foregut morphogenesis [mutant phenotype: PMID 10921901]
- Acvr2b acts causally upstream of or within pancreas development (results in development of pancreas) [genetic interaction: PMID 17849440]
- Acvr2b acts causally upstream of or within response to glucose [genetic interaction: PMID 17849440]
- Acvr2b acts causally upstream of or within skeletal system development (results in development of rib) [mutant phenotype: PMID 16845371]
- Acvr2b acts causally upstream of or within heart development [genetic interaction: PMID 17849440]
- Acvr2b acts causally upstream of or within regulation of signal transduction [direct assay: PMID 17936261]
- Acvr2b acts causally upstream of or within anterior/posterior pattern specification [mutant phenotype: PMID 9242489]
- Acvr2b has not transforming growth factor beta binding [direct assay: PMID 1326537]
- Acvr2b has protein binding; input Rasl11b [physical interaction: PMID 15239668]
- Acvr2b has protein binding; input Gdf11 [physical interaction: PMID 16845371]
- Acvr2b has protein binding; input Synj2bp [physical interaction: PMID 11882656]
- Acvr2b has protein serine/threonine kinase activity [direct assay: PMID 1326537]
- Acvr2b has protein serine/threonine/tyrosine kinase activity [direct assay: PMID 1326537]
Other statements:
- Acvr2b (part of protein-containing complex) [sequence orthology: PMID 24019467]